A biochemical reaction

Equation
UMP + 2-Oxoglutarate + Oxygen <=> 5'-Dehydrouridine + Succinate + CO2 + Orthophosphate

Compounds
  Oxygen (C00007, O2)
  Orthophosphate (C00009, H3PO4)
  CO2 (C00011, CO2)
  2-Oxoglutarate (C00026, C5H6O5)
  Succinate (C00042, C4H6O4)
  UMP (C00105, C9H13N2O9P)
  5'-Dehydrouridine (C21079)

Substrate-product pairs
  UMP / 5'-Dehydrouridine (RC03338)

This reaction is UMP,2-oxoglutarate:oxygen oxidoreductase.
KEGG reaction R11053

Enzymes
  uridine-5'-phosphate dioxygenase (EC 1.14.11.49)

Cross-references
  RHEA: 46503
